Escherichia_coli_MG1655_HMOs (BioModels MODEL2405300001): Butirosin and neomycin biosynthesis
Organism: Escherichia coli
3 reactions and 8 genes.
The model assigns no subsystems; reactions are grouped by the KEGG pathway of their KEGG reaction, so a group may be only a fragment of its pathway.

1. FMN reductase, EC 1.5.1.-, 1.5.1.36, 1.5.1.39, 1.5.1.41, 1.5.1.42
   FMN C17H19N4O9P + H+ + NADH → Reduced FMN + NAD+  (cytosol)
   Genes: NP_415457.1 or NP_418286.1

2. FMN reductase, EC 1.5.1.-, 1.5.1.38, 1.5.1.39
   FMN C17H19N4O9P + H+ + NADPH → Reduced FMN + NADP+  (cytosol)
   Genes: NP_415457.1 or NP_418286.1 or (NP_417243.1 and NP_417244.1)

3. Hexokinase (D-glucose:ATP), EC 2.7.1.1, 2.7.1.2
   ATP + D-Glucose → ADP + D-Glucose 6-phosphate + H+  (cytosol)
   Genes: NP_415202.1 or NP_416111.1 or NP_416889.1 or NP_417045.4

Genes: NP_415457.1, NP_418286.1, NP_417243.1, NP_417244.1, NP_415202.1, NP_416111.1, NP_416889.1, NP_417045.4